Automatic matches of the figure's words to Homo sapiens gene names (unchecked): CLTA, GUCY2D, PTPRC, HLA-DQA2, WNT1, WNT2, WNT2B, WNT3, WNT3A, WNT4, WNT6, WNT7A, WNT7B, WNT8A, WNT8B, WNT9A, WNT9B, WNT10A, WNT10B, WNT11, WNT16, WNT5A, WNT5B, NR1H4, PRRT2, PRKCA, PRKCB, PRKCD, PRKCE, PRKCG, PRKCH, PRKCI, PRKCQ, PRKCZ, PRKD3, EPHB2, MAPK1, MAPK3, MAP2K7, MAP2K1, MAP2K2, EGFR

Caption: A visual representation detailing the pathways that play a role in bile acid synthesis and metabolic processes. Intestinal bacteria in the ileum catalyze the deconjugation of bile acids (BAs), converting them into secondary bile acids such as DCA and lithocholic acid (LCA). Most unconjugated bile acids undergo reabsorption in the colon. They are directed to the liver through the portal vein, allowing them to contribute to another digestive cycle called enterohepatic circulation. Heparin-binding epidermal growth factor (HB-EGF) triggers the transactivation of the epidermal growth factor receptor (EGFR) after being released from pro-HB-EGF by matrix metalloproteinase-7 (MMP-7). The activation and expression of MMP-7 are also consequences of M3R activation, creating a ‘feed-forward’ effect. The signaling process continues downstream through the ERK1/2 and PI3K pathways, causing gene expression shifts that promote cancer advancement. This figure was generated using BioRender software version 04
Paper: Microbial Metabolite Effects on Vasculogenic Mimicry in Metastatic Cancers. Mohammad Kamalabadi Farahani, et al. Cells. 2025 Jun;14(11). PMC12153797, F5
Pathway figure: Visual representation detailing the pathways that play a role in bile acid synthesis and metabolic processes
